Pathway figure: Necroptosis pathway
Paper: Regulated Cell Death of Alveolar Macrophages in Acute Lung Inflammation: Current Knowledge and Perspectives. Siwei Xia, et al. J Inflamm Res. 2024;17(NA). PMC11669335, F4
Text mining of the figure suggests these Homo sapiens genes: TNF, TRADD, TRAF2, RIPK1, FADD, RIPK3, MLKL

Caption: Necroptosis pathway. TNFα is the predominant upstream signalling component of necroptosis apoptosis.TNF-α activates TNFR1, which recruits scaffolding proteins TRADD, TRAF2, RIPK1 and cIAP1/2 to form plasma membrane-associated complex I. Linear ubiquitination stabilises complex I, which activates the NF-κB signalling pathway, leading to cell survival. When NF-κB is inhibited, complex IIa is activated, initiating apoptosis. Disruption of the signalling checkpoint early in cell survival leads to induction of complex IIb, which induces apoptosis via activated Caspase-8. When Caspase-8 is inhibited, phosphorylated RIPK1 and phosphorylated RIPK3 recruit and phosphorylate their substrate MLKL to form the necrosome complex. Activated MLKL oligomerises and migrates to the plasma membrane, thereby triggering necroptosis. Created in BioRender. Xia, S. (2024) https://BioRender.com/d66m064
